T-box(Cys) regulon
Bacillus halodurans C-125, RegPrecise 3

Biological process: Amino acid metabolism
Effector: Cys-tRNA
Regulator family: RF00230
Regulog: T-box(Cys) - Bacillales
Regulator type: RNA regulatory element
Size: 2 genes in 1 operons
Method: comparative genomics reconstruction; positions are relative to the first gene's start codon

Regulated operons:
Operon cysE-cysS
  Element: AAAGCGCGTTGAAGA... at -312 (score 103.9)
  cysE (BH0110): Serine acetyltransferase (EC 2.3.1.30)
  cysS (BH0111): Cysteinyl-tRNA synthetase (EC 6.1.1.16)
